Text mining of the figure suggests these Homo sapiens genes: FADS2, FADS1, ELOVL2

Caption: The fatty acids indicated in bold were examined in this study. The genome-wide significant associations of two loci with each fatty acid are shown with dashed arrows. + and − signs indicate the direction of the associations.
Paper: Genetic Loci Associated with Plasma Phospholipid n-3 Fatty Acids: A Meta-Analysis of Genome-Wide Association Studies from the CHARGE Consortium. Rozenn N. Lemaitre, et al. PLoS Genet. 2011 Jul;7(7):e1002193. PMC3145614, F1
Pathway figure: Genetic Loci Associated with Plasma Phospholipid n-3 Fatty Acids: A Meta-Analysis of Genome-Wide Association Studies from the CHARGE Consortium
